L-methionine biosynthesis via salvage pathway in Komagataella phaffii (strain GS115 / ATCC 20864) (Yeast) (Pichia pastoris)

Class: Amino-acid biosynthesis

Sub-pathway: L-methionine from S-methyl-5-thio-alpha-D-ribose 1-phosphate
Step 1 of 6: Methylthioribose-1-phosphate isomerase, gene MRI1 (PAS_chr1-4_0545), UniProt C4QYS6, EC 5.3.1.23
  5-(methylsulfanyl)-alpha-D-ribose 1-phosphate = 5-(methylsulfanyl)-D-ribulose 1-phosphate [RHEA:19989]
  Location: Cytoplasm. Nucleus
  Evidence for the pathway: by sequence model
Step 2 of 6: Methylthioribulose-1-phosphate dehydratase, gene MDE1 (PAS_chr4_0280), UniProt C4R7D9, EC 4.2.1.109
  5-(methylsulfanyl)-D-ribulose 1-phosphate = 5-methylsulfanyl-2,3-dioxopentyl phosphate + H2O [RHEA:15549]
  Cofactors: Zn(2+)
  Location: Cytoplasm
  Evidence for the pathway: by sequence model
Step 3 of 6: Enolase-phosphatase E1, gene UTR4 (PAS_chr2-2_0446), UniProt C4R1T9, EC 3.1.3.77
  5-methylsulfanyl-2,3-dioxopentyl phosphate + H2O = 1,2-dihydroxy-5-(methylsulfanyl)pent-1-en-3-one + phosphate [RHEA:21700]
  Cofactors: Mg(2+)
  Location: Cytoplasm. Nucleus
  Function: Bifunctional enzyme that catalyzes the enolization of 2,3-diketo-5-methylthiopentyl-1-phosphate (DK-MTP-1-P) into the intermediate 2-hydroxy-3-keto-5-methylthiopentenyl-1-phosphate (HK-MTPenyl-1-P), which is then dephosphorylated to form the acireductone 1,2-dihydroxy-3-keto-5-methylthiopentene (DHK-MTPene).
  Evidence for the pathway: by sequence model
Step 4 of 6: Enolase-phosphatase E1, gene UTR4 (PAS_chr2-2_0446), UniProt C4R1T9, EC 3.1.3.77
  5-methylsulfanyl-2,3-dioxopentyl phosphate + H2O = 1,2-dihydroxy-5-(methylsulfanyl)pent-1-en-3-one + phosphate [RHEA:21700]
  Cofactors: Mg(2+)
  Location: Cytoplasm. Nucleus
  Evidence for the pathway: by sequence model
